RFC Heteropentamer:RNA primer-DNA primer:origin du (RFC Heteropentamer:RNA primer-DNA primer:origin duplex [nucleoplasm])
Signalling relations curated in SPIKE. Organism: Homo sapiens.
Generated from Reactome RFC_Heteropentamer_RNA_primer_DNA_primer_origin_duplex__nucleoplasm_1

Complex with members: RFC, DNA polymerase alpha:primase